Vincristine (PW124634)

Organism: Homo sapiens
Category: Drug Action

Proteins:
Tubulin beta chain (TUBB, P07437); Cellular tumor antigen p53 (TP53, P04637); Cyclin-dependent kinase inhibitor 1 (CDKN1A, P38936); Cyclin-dependent kinase 4 (CDK4, P11802); Apoptosis regulator BAX (BAX, Q07812); Bcl-2 homologous antagonist/killer (BAK1, Q16611); Cytochrome c (CYCS, P99999); Apoptotic protease-activating factor 1 (APAF1, O14727); Apoptosis regulator Bcl-2 (BCL2, P10415)

Compounds and other labels in the diagram:
Apoptosis; Cell Death; Vincristine

Description:
Vincristine is a vinca alkaloid derived from the Vinca Rosea as is marketed as Marqibo and Vincasar. Vincristine are used as chemotherapy medication such as an antimitotic anticancer agent. The mechanism of vincristine is the inhibition of microtubule dynamics that would cause mitotic arrest and eventual cell death. As a microtubule destabilizing agent, Vincristine stimulates mitotic spindle destruction and microtubule depolymerization at high concentrations. At lower clinically relevant concentrations, vincristine can block mitotic progression. Unlike the taxanes, which bind poorly to soluble tubulin, vincristine can bind both soluble and microtubule-associated tubulin. To be able stabilizing the kinetics of microtule, vincristine rapidly and reversibly bind to soluble tubulin which can increase the affinity of tublin by the induction of conformational changes of tubulin. Vincristine binds to β-tubulin subunits at the positive end of microtubules at a region called the _Vinca_-binding domain. Binding between vincristine and solubale tubulin decreases the rate of microtubule dynamics (lengthening and shortening) and increases the duration of attenuated state of microtubules. Therefore, the proper assembly of the mitotic spindle could be prevented; and the tension at the kinetochores of the chromosomes could be reduced. Subsequently, chromosomes can not progress to the spindle equator at the spindle poles. Progression from metaphase to anaphase is blocked and cells enter a state of mitotic arrest. The cells may then undergo one of several fates. The tetraploid cell may undergo unequal cell division producing aneuploid daughter cells. Alternatively, it may exit the cell cycle without undergoing cell division, a process termed mitotic slippage or adaptation. These cells may continue progressing through the cell cycle as tetraploid cells (Adaptation I), may exit G1 phase and undergo apoptosis or senescence (Adaption II), or may escape to G1 and undergo apoptosis during interphase (Adaptation III). Another possibility is cell death during mitotic arrest. Alternatively, mitotic catastrophe may occur and cause cell death. Vinca alkaloids are also thought to increase apoptosis by increasing concentrations of p53 (cellular tumor antigen p53) and p21 (cyclin-dependent kinase inhibitor 1) and by inhibiting Bcl-2 activity. Increasing concentrations of p53 and p21 lead to changes in protein kinase activity. Phosphorylation of Bcl-2 subsequently inhibits the formation Bcl-2-BAX heterodimers. This results in decreased anti-apoptotic activity. One way in which cells have developed resistance against the vinca alkaloids is by drug efflux. Drug efflux is mediated by a number of multidrug resistant transporters as depicted in this pathway.

References:
PMID 30725807, PMID 30451089